rpl22 (ZFIN:ZDB-GENE-051113-276)
GO-CAM causal activity model. Organism: Danio rerio.

Annotated activities:
- rpl22 has RNA binding; input smad1 [physical interaction: PMID 23449473]
- rpl22 acts causally upstream of or within T cell differentiation in thymus [mutant phenotype: PMID 23449473]